Compound: Tabernamine
KEGG compound C09242

Properties:
Formula: C40H48N4O2
Exact mass: 616.3777
Mol weight: 616.83

Cross-references:
CAS: 59626-92-5
PubChem: 11433
KNApSAcK: C00001771
NIKKAJI: J1.807.229G
